Phloem, shoot apex
Arabidopsis thaliana, GreenCells

Tissue: shoot apex

Markers from single-cell data (lncRNA) (9):
- STRG.17604
- STRG.14766
- AT1G05153 (ncRNA)
- EL0204
- STRG.5095
- STRG.21711
- ATHA_LNC000622
- AT2G26355 (ncRNA)
- STRG.2972
